Organism: Homo sapiens

Receptors in cell-cell communication lists:
GRIA1 (Glutamate receptor 1): listed by CellChatDB v2; Glutamate signalling; non-protein signaling; PMID 24155668, 14612154
GRIA2 (Glutamate receptor 2): listed by CellChatDB v2; Glutamate signalling; non-protein signaling; PMID 24155668, 14612154
GRIA3 (Glutamate receptor 3): listed by CellChatDB v2; Glutamate signalling; non-protein signaling; PMID 24155668, 14612154
GRIA4 (Glutamate receptor 4): listed by CellChatDB v2; Glutamate signalling; non-protein signaling; PMID 24155668, 14612154
GRIK1 (Glutamate receptor ionotropic, kainate 1): listed by CellChatDB v2; Glutamate signalling; non-protein signaling; PMID 24155668, 14612154
GRIK1+GRIK4: listed by CellChatDB v2; Glutamate signalling; non-protein signaling; PMID 24155668, 31776169, 32594024
GRIK1+GRIK5: listed by CellChatDB v2; Glutamate signalling; non-protein signaling; PMID 24155668, 31776169, 32594024
GRIK2 (Glutamate receptor ionotropic, kainate 2): listed by CellChatDB v2; Glutamate signalling; non-protein signaling; PMID 24155668, 14612154
GRIK2+GRIK4: listed by CellChatDB v2; Glutamate signalling; non-protein signaling; PMID 24155668, 31776169, 32594024
GRIK2+GRIK5: listed by CellChatDB v2; Glutamate signalling; non-protein signaling; PMID 24155668, 31776169, 32594024
GRIK3 (Glutamate receptor ionotropic, kainate 3): listed by CellChatDB v2; Glutamate signalling; non-protein signaling; PMID 24155668, 14612154
GRIK3+GRIK4: listed by CellChatDB v2; Glutamate signalling; non-protein signaling; PMID 24155668, 31776169, 32594024
GRIK3+GRIK5: listed by CellChatDB v2; Glutamate signalling; non-protein signaling; PMID 24155668, 31776169, 32594024
GRIN1+GRIN2A: listed by CellChatDB v2; Glutamate signalling; non-protein signaling; PMID 24155668, 31776169, 32594024
GRIN1+GRIN2B: listed by CellChatDB v2; Glutamate signalling; non-protein signaling; PMID 24155668, 31776169, 32594024
GRIN1+GRIN2C: listed by CellChatDB v2; Glutamate signalling; non-protein signaling; PMID 24155668, 31776169, 32594024
GRIN1+GRIN2D: listed by CellChatDB v2; Glutamate signalling; non-protein signaling; PMID 24155668, 31776169, 32594024
GRM1 (Metabotropic glutamate receptor 1): listed by CellChatDB v2; Glutamate signalling; non-protein signaling; PMID 24155668, 14612154
GRM2 (Metabotropic glutamate receptor 2): listed by CellChatDB v2; Glutamate signalling; non-protein signaling; PMID 24155668, 14612154
GRM3 (Metabotropic glutamate receptor 3): listed by CellChatDB v2; Glutamate signalling; non-protein signaling; PMID 24155668, 14612154
GRM4 (Metabotropic glutamate receptor 4): listed by CellChatDB v2; Glutamate signalling; non-protein signaling; PMID 24155668, 14612154
GRM5 (Metabotropic glutamate receptor 5): listed by CellChatDB v2; Glutamate signalling; non-protein signaling; PMID 24155668, 14612154
GRM6 (Metabotropic glutamate receptor 6): listed by CellChatDB v2; Glutamate signalling; non-protein signaling; PMID 24155668, 14612154
GRM7 (Metabotropic glutamate receptor 7): listed by CellChatDB v2; Glutamate signalling; non-protein signaling; PMID 24155668, 14612154
GRM8 (Metabotropic glutamate receptor 8): listed by CellChatDB v2; Glutamate signalling; non-protein signaling; PMID 24155668, 14612154

Ligand: SLC1A7+GLS2